Saccharomyces cerevisiae S288C: enzymatic reactions outside pathways, EC 1.17

Source: YeastCyc

Reactions:
- a ribonucleoside diphosphate + a reduced thioredoxin => a 2'-deoxyribonucleoside 5'-diphosphate + an oxidized thioredoxin + H2O (EC 1.17.4.1; RIBONUCLEOSIDE-DIP-REDUCTI-RXN)
   enzyme: ribonucleoside-diphosphate reductase, encoded by RNR1 (YER070W) + RNR3 (YIL066C) + RNR2 (YJL026W) + RNR4 (YGR180C); cofactors: binuclear non-heme iron cluster; evidence: experimental, PMID 10716984
   enzyme: ribonucleotide-diphosphate reductase, encoded by RNR2 (YJL026W) + RNR4 (YGR180C) + RNR1 (YER070W); evidence: experimental, PMID 10716984
- ferroheme o + H2O + 2 oxidized electron carrier => ferroheme a + 2 reduced two electron carrier (EC 1.17.99.9; RXN-18399)
   enzyme: heme a synthase, encoded by COX15 (YER141W)
